SGMS1 (Homo sapiens): relations recorded in HumanCyc
These relations were computed from reaction records, so a cited paper may support only one of the underlying steps.

SGMS1 catalyses a step that follows the step catalysed by CEPT1 [PMID 10191259, 14685263, 17449912]; CHPT1 [PMID 4339164, 4817756, 10191259, 10893425, 12216837, 12221122 and 4 more]; ENPP7 [PMID 17449912]; LPCAT1 [PMID 17449912]; LPCAT2 [PMID 17449912]; LPCAT3 [PMID 17449912]; LPCAT4 [PMID 17449912]; SMPD1 [PMID 1313189, 7523573, 10200443, 11031259, 11777929, 15271800 and 2 more]; SMPD2 [PMID 1313189, 7523573, 10200443, 11031259, 11777929, 15271800 and 2 more]; SMPD3 [PMID 10395296, 12154098, 12566438, 12866359, 15051724, 15271800 and 1 more]; SMPD4 [PMID 16517606, 17449912].
SGMS1 catalyses a step that precedes the step catalysed by ABCB1 [PMID 8898203, 17449912]; AGK [PMID 17449912]; CEPT1 [PMID 10191259, 14685263, 17449912]; DAGLA [PMID 14610053, 17449912]; DAGLB [PMID 14610053, 17449912]; DGAT1 [PMID 11481335, 14685263, 17449912]; DGAT2 [PMID 11481335, 14685263, 17449912]; DGKA [PMID 14685263, 17449912]; DGKB [PMID 14685263, 17449912]; DGKD [PMID 14685263, 17449912]; DGKE [PMID 17449912]; DGKG [PMID 14685263, 17449912]; DGKH [PMID 14685263, 17449912]; DGKI [PMID 14685263, 17449912]; DGKK [PMID 17449912]; DGKQ [PMID 14685263, 17449912]; DGKZ [PMID 14685263, 17449912]; ENPP7 [PMID 17449912]; LIPE [PMID 8812477, 17449912]; MOGAT1 [PMID 17449912]; MOGAT3 [PMID 17449912]; SELENOI [PMID 14685263, 17132865, 17449912]; SMPD1 [PMID 1313189, 7523573, 10200443, 11031259, 11777929, 15271800 and 2 more]; SMPD2 [PMID 1313189, 7523573, 10200443, 11031259, 11777929, 15271800 and 2 more]; SMPD3 [PMID 10395296, 12154098, 12566438, 12866359, 15051724, 15271800 and 1 more].
SGMS1 catalyses a step that precedes the step catalysed by SMPD4 [PMID 16517606, 17449912].
SGMS1 controls consumption of 1,2-diacyl-sn-glycero-3-phosphocholine(1+) [PMID 14685263, 17449912]; ceramide [PMID 17449912].
SGMS1 controls production of 1,2-diacyl-sn-glycerol [PMID 4339164, 4817756, 14685263, 14976195, 17449912, 28742512]; sphingomyelin d18:1(1+) [PMID 14685263, 17449912].